EC 4.3.2.7: glutathione-specific gamma-glutamylcyclotransferase (BRENDA)
MetaCyc pathways: 5-oxo-L-proline metabolism

Protein:
- Saccharomyces cerevisiae, Ralstonia solanacearum, Ralstonia solanacearum OE1-1 [Kumar 2012, Fujiwara 2016]
- Chac1 (Q8R3J5); Mus musculus [Kumar 2012]
- CHAC2 (Q8WUX2); Homo sapiens [Kaur 2017]
- Chac2 (Q9CQG1); Mus musculus [Kaur 2017]
- GCG1 (P32656); Saccharomyces cerevisiae [Kaur 2017]

Natural substrates and products:
- glutathione -> L-cysteinylglycine + 5-oxo-L-proline; Saccharomyces cerevisiae, Homo sapiens, Mus musculus [Kumar 2012, Kaur 2017]

Substrates and products:
- no activity against either gamma-glutamyl amino acids or oxidized glutathione; Homo sapiens, Mus musculus [Kaur 2017]
- no substrate: gamma-glutamyl amino acids such as gamma-Glu-Ala, gamma-Glu-Cys, gamma-Glu-Met, gamma-Glu-His and gamma-Glu-Lys; Mus musculus [Kumar 2012]
- no substrate: gamma-glutamyl amino acids such as gamma-Glu-Cys, gamma-Glu-Met, gamma-Glu-His and gamma-Glu-Lys; Saccharomyces cerevisiae [Kumar 2012]
- gamma-glutamyl-L-alanine -> 5-oxo-L-proline + L-alanine (poor substrate); Saccharomyces cerevisiae [Kumar 2012]
- glutathione -> L-cysteinylglycine + 5-oxo-L-proline; Mus musculus, Ralstonia solanacearum, Ralstonia solanacearum OE1-1, Saccharomyces cerevisiae [Kumar 2012, Fujiwara 2016, Kaur 2017]

KM:
- 1.5-2 mM for glutathione (pH 8, 37°C); Saccharomyces cerevisiae [Kumar 2012]
- 3 mM for glutathione (pH 8..0, 37°C); Mus musculus [Kaur 2017]
- 3.13 mM for glutathione (pH 8, 37°C); Mus musculus [Kumar 2012]
- 3.7 mM for glutathione (pH 8.0, 37°C); Homo sapiens [Kaur 2017]

kcat:
- 0.13 s-1 for glutathione (pH 8..0, 37°C); Mus musculus [Kaur 2017]
- 0.27 s-1 for glutathione (pH 8.0, 37°C); Homo sapiens [Kaur 2017]

Function:
- physiological function (expression of RipAY causes growth inhibition of yeast Saccharomyces cerevisiae, and a decrease of 70% of the intracellular glutathione level. Addition of exogenous glutathione does not restore RipAY-dependent growth inhibition. Inoculation of Ralstonia solanacearum into eggplant leaves causes a decrease in intracellular glutathione. In vitro, RipAY protein purified from a bacterial expression system does not exhibit any GGCT activity, whereas robust GGCT activity is seen upon its interaction with eukaryotic thioredoxins); Ralstonia solanacearum [Fujiwara 2016]
- physiological function (gamma-glutamyl cyclotransferase acts specifically to degrade glutathione but not other gamma-glutamyl peptides. The overexpression leads to glutathione depletion and enhanced apoptosis in yeast); Saccharomyces cerevisiae, Mus musculus [Kumar 2012]
- physiological function (isoform ChaC2 degrades glutathione at lower efficiency than its ChaC1 homologue); Homo sapiens, Mus musculus [Kaur 2017]

Localisation:
- cytosol (constitutively expressed); Homo sapiens, Mus musculus, Saccharomyces cerevisiae [Kaur 2017]

Variants:
- E115Q (mutation of putative catalytic glutamate residue, loss of activity); Saccharomyces cerevisiae [Kumar 2012]
- E116Q (mutation of putative catalytic glutamate residue, loss of activity); Mus musculus [Kumar 2012]

Subunits:
- monomer (1 * 21000, SDS-PAGE); Mus musculus [Kaur 2017]
- monomer (1 * 22000, SDS-PAGE); Homo sapiens [Kaur 2017]

Molecular weight:
- 21000 Da (gel filtration); Mus musculus [Kaur 2017]
- 22000 Da (gel filtration); Homo sapiens [Kaur 2017]

Crystal structure:
- homology modeling of structure; Mus musculus [Kumar 2012]
- to 1.43 A resolution. The catalytic site is defined by a fortuitous benzoic acid molecule bound to the crystal structure; Saccharomyces cerevisiae [Kaur 2017]

Cloning:
- expression in Escherichia coli; Saccharomyces cerevisiae, Mus musculus [Kumar 2012]
- expression in Escherichia coli and Saccharomyces cerevisiae; Ralstonia solanacearum [Fujiwara 2016]

Application:
- analysis (development of a 5-oxoprolinase-coupled, sensitive, 5-oxoproline detection-based gamma-GCT assay. Development of an alternative assay that exploits the Cys-Gly generation from glutathione. Cys-Gly is converted into free cysteine and glycine with the help of Dug1p (a peptidase from Saccharomyces cerevisiae), followed by estimation of cysteine); Saccharomyces cerevisiae [Kumar 2012]
- analysis (development of a a 5-oxoprolinase-coupled, sensitive, 5-oxoproline detection-based gamma-GCT assay. Development of an alternative assay that exploits the Cys-Gly generation from glutathione. Cys-Gly is converted into free cysteine and glycine with the help of Dug1p (a peptidase from Saccharomyces cerevisiae), followed by estimation of cysteine); Mus musculus [Kumar 2012]
- medicine (higher levels of ChaC1 transcripts are present in all the tumorigenic cell lines examined); Homo sapiens [Kaur 2017]

Names used:
- CHAC1; Mus musculus [Kumar 2012]
- CHAC2; Homo sapiens, Mus musculus [Kaur 2017]
- GCG1; Saccharomyces cerevisiae [Kaur 2017]
- RipAY; Ralstonia solanacearum [Fujiwara 2016]
- RSp1022; Ralstonia solanacearum [Fujiwara 2016]
- YER63c; Saccharomyces cerevisiae [Kumar 2012]

References:
[Kumar 2012] Kumar, A.; Tikoo, S.; Maity, S.; Sengupta, S.; Sengupta, S.; Kaur, A.; Bachhawat, A.K. Mammalian proapoptotic factor ChaC1 and its homologues function as gamma-glutamyl cyclotransferases acting specifically on glutathione (2012), EMBO Rep., 13, 1095-1101 .
[Fujiwara 2016] Fujiwara, S.; Kawazoe, T.; Ohnishi, K.; Kitagawa, T.; Popa, C.; Valls, M.; Genin, S.; Nakamura, K.; Kuramitsu, Y.; Tanaka, N.; Tabuchi, M. RipAY, a plant pathogen effector protein, exhibits robust gamma-glutamyl cyclotransferase activity when stimulated by eukaryotic thioredoxins (2016), J. Biol. Chem., 291, 6813-6830 .
[Kaur 2017] Kaur, A.; Gautam, R.; Srivastava, R.; Chandel, A.; Kumar, A.; Karthikeyan, S.; Bachhawat, A.K. ChaC2, an enzyme for slow turnover of cytosolic glutathione (2017), J. Biol. Chem., 292, 638-651 .